A KEGG ortholog group

[Reactions catalysed]
- Propanoyl-CoA + Glyoxylate <=> L-erythro-3-Methylmalyl-CoA (R00934)

[Pathways]
- Glyoxylate and dicarboxylate metabolism (map00630)
- C5-Branched dibasic acid metabolism (map00660)
- Metabolic pathways (map01100)
- Microbial metabolism in diverse environments (map01120)
- Carbon metabolism (map01200)

[Modules]
- Methylaspartate cycle (M00740)

[Functional classification]
- Enzymes > 4. Lyases > 4.1  Carbon-carbon lyases > 4.1.3  Oxo-acid-lyases > 4.1.3.24  malyl-CoA lyase

Name of this ortholog: beta-methylmalyl-CoA/(S)-malyl-CoA lyase
KEGG ortholog K19281
Symbol: mcl
EC: 4.1.3.24

[Cross-references]
- COG: COG2301
- GO: 0050083

[References]
- Khomyakova M et al. A methylaspartate cycle in haloarchaea. Science 331:334-7 (2011) doi:10.1126/science.1196544
